EC 2.3.1.57: diamine N-acetyltransferase (BRENDA) (part 1 of 5)
Synonyms: acetyl-coenzyme A-1,4-diaminobutane N-acetyltransferase, acetyltransferase, putrescine, CpSSAT, diamine acetyltransferase, More, N1-SAT, N1-spermidine/spermine acetyltransferase, N1SSAT, PaiA, putrescine (diamine)-acetylating enzyme, putrescine acetylase, putrescine acetyltransferase, putrescine N-acetyltransferase, SAT, SAT1, SpeG, spermidine /spermine N1-acetyltransferase, spermidine acetyltransferase, spermidine N-acetyltransferase, spermidine N1-acetyltransferase, spermidine/spermine N-acetyltransferase, spermidine/spermine N1-acetyltransferase, spermidine/spermine N1-acetyltransferase 1, spermidine/spermine N1-acetyltransferase 2, spermidine/spermine-N 1-acetyltransferase, spermidine/spermine-N1-acetyltransferase, spermidine/spermine-N1-acetyltransferase activity, SSAT, SSAT-1, SSAT-2, SSAT1, SSAT2, SSATX, Ste27, VCA0947
KEGG pathways: Arginine and proline metabolism; Histidine metabolism
MetaCyc pathways: putrescine degradation III; spermine and spermidine degradation I
BRENDA pathways: polyamine pathway

Protein in Homo sapiens: studied in [Quick 1993, Gerner 1993, Coleman 2001, Turchanowa 2001, Aubel 2003, Zahedi 2007, Babbar 2006a, Vogel 2006, Marverti 2005, Babbar 2006b, Allen 2007, Bewley 2006, Fiori 2009, Liu 2009, Holst 2008, Marverti 2009, Kramer 2008, Sun 2008, Stanic 2009, Mounce 2016, Maksymiuk 2018, Thakur 2019, Wang 2017]; recombinant enzyme, expressed in Escherichia coli DH5alpha [Parry 1995]; recombinant enzyme, expressed in Escherichia coli CAG2242 [Ignatenko 1996]; human cDNA expressed in MCF-7 human breast carcinoma cells [Vujcic 2000]; SAT1 (P21673), SAT2 (Q96F10) (SAT1 (P21673): 2 isozymes SSAT-1 and SSAT-2; SAT1 (P21673): isozyme SSAT-1; 2 isozymes SSAT-1 and SSAT-2; SAT2 (Q96F10): isozyme SSAT-2; 2 isozymes SSAT-1 and SSAT-2) [Chen 2003]; SAT1 (P21673) (hSSAT gene) [Hegde 2007]; cloned from human breast cancer cDNA library [Butcher 2007]; SAT1 (P21673) (encodes SSAT1 protein) [Baek 2007]; SAT1 (P21673) [Simonian 2007, Lee 2011, Neidhart 2014, Mandal 2015, Hyvoenen 2013, Squassina 2013, Keinanen 2014]; French-Canadian population [Klempan 2009]; gene SAT1 [Pegg 2008]; SAT1 (P21673) (Ssat1) [Lien 2013]
Natural substrates and products in Homo sapiens: rate-limiting enzyme in the degradation and interconversion of polyamines [Quick 1993]; acetylation is a physiological response to convert excess polyamines to a physiologically inert form which is readily excreted [Parry 1995]; acetyl-CoA + spermidine -> CoA + N1-acetylspermidine (spermidine acetylation might be a strategy for inhibiting growth in response to environmental stresses) [Ignatenko 1996]; first enzyme in polyamine catabolism [Gerner 1993]; polyamine catabolic enzyme [Vujcic 2000, Coleman 2001, Turchanowa 2001]; enzyme plays an efficient role in maintaining polyamine pool homeostasis during challenges with exogenous polyamines [Vujcic 2000]; acetyl-CoA + spermidine -> CoA + N1-acetylspermidine (catabolism of spermidine and spermine) [Coleman 2001, Turchanowa 2001]; acetyl-CoA + spermine -> CoA + N1-acetylspermine (catabolism of spermidine and spermine) [Coleman 2001, Turchanowa 2001]; SSAT prevents overaccumulation of higher polyamines from becoming toxic to cell and maintains a balanced ratio of polyamines according to cellular needs [Coleman 2001]; stress-induced enzyme [Turchanowa 2001]; acetyl-CoA + spermidine -> CoA + N1-acetylspermidine [Chen 2003, Hegde 2007, Simonian 2007, Klempan 2009, Pegg 2008, Kramer 2008, Mounce 2016, Thakur 2019, Wang 2017]; acetyl-CoA + spermine -> CoA + N1-acetylspermine [Chen 2003, Simonian 2007, Klempan 2009, Pegg 2008, Mounce 2016, Thakur 2019, Wang 2017]; isozyme SSAT-2 shows very low activity in intact wild-type cells, but is equally active to isozyme SSAT-1 in recombinantly transfected cells [Chen 2003]; the enzyme functions as a coactivator for NF-kappaB and cooperates with CREB-binding protein and the p300/CBP-associated factor to enhance NF-kappaB-dependent transcription [Vogel 2006]; acetyl-CoA + spermine -> CoA + N1-acetylspermine (N1-acetylation of spermidine and spermine by spermidine/spermine acetyltransferase (SSAT) crucial for regulation of the cellular polyamine levels in eukaryotic cells) [Hegde 2007]; acetyl-CoA + N1-acetylspermine -> CoA + N1,N12-diacetylspermine [Pegg 2008]; SSAT binds to the HIF-1alpha subunit and promotes its ubiquitination and degradation. SSAT transcriptional regulation, regulation of SSAT protein levels by polyamines or analogues, SSAT protein turnover, overview. Upregulation of the Sat1 gene transcription is critical for the cell-specific polyamine or analog-mediated increase in SSAT content [Pegg 2008]; N1,N11-diethylnorspermine induces apoptosis involving increased SSAT activity and the mitochondria of the cell [Holst 2008]
Natural substrates and products in Homo sapiens: simultaneous drug combination or quinoxaline pre-treatment synergistically increases SSAT expression, depletes polyamines, increases reactive oxygen species production, and produces synergistic tumor cell killing in both cell lines, overview. Cisplatin-resistant human ovarian cell line, A2780/CP cells, cannot be induced by spermidine analogues, in contrast to the sensitive counterpart A2780 [Marverti 2009]; 3 acetyl-CoA + 2 spermine -> 3 CoA + N1-acetylspermine + N1,N12-diacetylspermine [Kramer 2008, Mandal 2015, Hyvoenen 2013, Lien 2013, Keinanen 2014]; SSAT induction increased metabolic flux by about 5fold, overview. The metabolic flux can be interrupted by inhibition of polyamine biosynthesis but not by inhibition of polyamine oxidation [Kramer 2008]; SSAT expression causes arrest of cell cycle and cell growth in the S-phase in transfected cells through a mechanism involving the suppression of cyclin A and E2F1-expression, overview [Sun 2008]; acetyl-CoA + eIF5A -> CoA + acytyl-eIF5A (product: selective acetylation of the hypusine and/or deoxyhypusine residue of translation initiation factor eIF5A, resulting in loss of eIF5A activity. Hypusine or deoxyhypusine, as the free amino acid, do not act as a substrate for isoform SSAT1) [Lee 2011]; the enzyme transforms polyamines into putrescine [Neidhart 2014]; 3 acetyl-CoA + spermidine -> 3 CoA + N1,N4,N8-triacetylspermidine [Mandal 2015, Hyvoenen 2013, Lien 2013, Keinanen 2014]; acetyl-CoA + 1,12-diamino-3,6,9-triazadodecane -> ? (an extremely poor substrate of human recombinant SSAT2, that is metabolized by SSAT1 in Hep-G2 cells and in wild-type primary hepatocytes) [Hyvoenen 2013]; acetyl-CoA + triethylenetetramine -> ? (SSAT2 is the main acetylator of TETA compared to SSAT1) [Hyvoenen 2013]; acetyl-CoA + amantadine -> CoA + N1-acetylamantadine [Maksymiuk 2018]
Substrates and products in Homo sapiens: acetyl-CoA + spermidine -> CoA + N1-acetylspermidine [Quick 1993, Gerner 1993, Coleman 2001, Marverti 2005]; acetyl-CoA + spermine -> CoA + N1-acetylspermine [Quick 1993, Ignatenko 1996, Gerner 1993, Vujcic 2000, Coleman 2001, Turchanowa 2001]; acetyl-CoA + (S)-2-[(3-aminopropyl)amino]ethylphosphoric acid -> CoA + N-acetyl-(S)-2-[(3-aminopropyl)amino]ethylphosphoric acid (WR-2721, about 10% of the rate with spermidine) [Parry 1995]; acetyl-CoA + (S)-2-[(3-aminopropyl)amino]propylphosphoric acid -> CoA + N-acetyl-(S)-2-[(3-aminopropyl)amino]propylphosphoric acid (WR-44923, about 10% of the rate with spermidine) [Parry 1995]; acetyl-CoA + 15-deoxyspergualin -> ? (antitumor and immunosuppressive agent 15-deoxyspergualin, about 18% of the rate with spermidine) [Parry 1995]; acetyl-CoA + 2-[(aminopropyl)amino]ethanethiol -> CoA + N-acetyl-2-[(aminopropyl)amino]ethanethiol (radioprotective drug WR-1065, lower affinity than for spermidine, about 10% of the rate with spermidine) [Parry 1995]; acetyl-CoA + N-(n-butyl)-1,3-diaminopropane -> CoA + N1-acetyl-N3-(n-butyl)-1,3-diaminopropane (weak substrate, lower affinity than for spermidine, 1.3% of the rate with spermidine) [Parry 1995]; acetyl-CoA + spermidine -> CoA + N1-acetylspermidine (product: product is exclusively N1-acetylspermidine) [Parry 1995, Ignatenko 1996, Vujcic 2000]; acetyl-CoA + spermine -> CoA + N1-acetylspermine (about 40% of the rate with spermidine) [Parry 1995]; not: 1-methylspermidine, WR-2822 [Parry 1995]; enzyme requires a substrate with the structure H2N(CH2)3NHR and acetylates the primary amino group [Parry 1995]; not: putrescine [Parry 1995, Vujcic 2000]; acetyl-CoA + 6,6-difluorospermidine -> CoA + N1-acetyl-6,6-difluorospermidine (16.6% of the rate with spermidine) [Gerner 1993]; acetyl-CoA + 7,7-difluorospermidine -> CoA + N1-acetyl-7,7-difluorospermidine (19.7% of the rate with spermidine) [Gerner 1993]; acetyl-CoA + N1-acetylspermine -> CoA + N1,N12-diacetylspermine [Vujcic 2000, Chen 2003]; Lys-141 is the first residue in a KRR motif that makes up part of the active site [Coleman 2001]; acetyl-CoA + spermidine -> CoA + N1-acetylspermidine (product: N1-acetylspermidine is the major product) [Turchanowa 2001]; acetyl-CoA + norspermidine -> CoA + N1-acetylnorspermidine [Chen 2003]; acetyl-CoA + putrescine -> CoA + N1-acetylputrescine [Chen 2003]; substrate specificity of isozyme SSAT-1 in descending order: norspermidine equal spermidine, spermine, N1-acetylspermine, putrescine [Chen 2003]
Substrates and products in Homo sapiens: substrate specificity of isozyme SSAT-2 in descending order: norspermidine, spermidine equal spermine, N1-acetylspermine equal putrescine [Chen 2003]; acetyl-CoA + 1,3-diaminopropane -> CoA + N1-acetyl-1,3-diaminopropane [Hegde 2007]; acetyl-CoA + diethylenetriamine -> CoA + N1-acetyl-diethylenetriamine [Hegde 2007]; acetyl-CoA + ethylenediamine -> CoA + N1-acetyl-ethylenediamine [Hegde 2007]; acetyl-CoA + spermine -> CoA + N1-acetylspermine (N1-acetylation of spermidine and spermine by spermidine/spermine acetyltransferase (SSAT) crucial for regulation of the cellular polyamine levels in eukaryotic cells, chemical and kinetic mechanism for acetyl transfer activity by recombinant human SSAT protein proposed) [Hegde 2007]; chloroacetyl-CoA + spermine -> N1-spermine-acetyl-CoA + ? (N1-chloroacetylation of spermine performed by hSSAT protein, pH 7.5 and 2 microM recombinant human SSAT protein at room temperature for one hour, identity of the product confirmed by mass spectrometry) [Hegde 2007]; polyamines regulate SSAT mRNA translational efficiency by inhibiting a repressor protein from binding to regions of the coding sequence of the SSAT transcript [Butcher 2007]; roles of SSAT proteins in oxygen homeostasis, SSAT1 binding to hypoxia-inducible factor-1 (HIF-1alpha) promotes its ubiquitination/degradation, in contrast to SSAT2, SSAT1 acts by stabilizing the interaction of HIF-1alpha with RACK1 [Baek 2007]; acetyl-CoA + spermidine -> CoA + N1-acetylspermidine (mimics of transition state of SSAT1 reaction analyzed) [Simonian 2007]; acetyl-CoA + spermine -> CoA + N1-acetylspermine (mimics of transition state of SSAT1 reaction analyzed) [Simonian 2007]; acetyl-CoA + 1,12-diamino-3,6,9-triazadodecane -> ? (SSAT1 is the main acetylator of 1,12-diamino-3,6,9-triazadodecane compared to SSAT2) [Hyvoenen 2013]; human SSAT1 binds to the PAS-B (Per-ARNT-Sim) domain of HIF-1alpha, a key regulator of oxygen homeostasis in all metazoans, facilitating its degradation [Lien 2013]
Cofactors in Homo sapiens: acetyl-CoA [Klempan 2009, Pegg 2008, Holst 2008, Marverti 2009, Kramer 2008, Mandal 2015, Hyvoenen 2013, Lien 2013, Keinanen 2014]
Activators (+) in Homo sapiens: enzyme is induced by methylglyoxal bis(guanylhydrazone), potentiated by tetronasin or felodipine, tetronasin is also an active inducer, induction is related to the concentration of intracellular free calcium [Quick 1993]; N1,N12-bis(ethyl)spermine is a potent inducer of enzyme in human tumor cells [Parry 1995]; enzyme is induced by isopropyl beta-D-thiogalactopyranoside [Parry 1995, Ignatenko 1996]; certain stresses induce enzyme by a spermidine-dependent post-transcriptional mechanism, e.g. heat shock, diethyldithiocarbamate and high levels of endogenous spermidine, alpha-difluoromethylornithine inhibits stress induction [Gerner 1993]; N1,N11-diethylnorspermine induces SSAT mRNA and activity [Vujcic 2000]; enzyme is highly inducible by polyamine analogues such as N1,N12-bis(ethyl)spermine and N1,N11-bis(ethyl)norspermine, they prevent enzyme degradation via the Ub/proteasome pathway, mechanism [Coleman 2001]; indomethacin and excess polyamines induce SSAT activity [Turchanowa 2001]; amino acid deprivation upregulates enzyme expression level of 2 different mRNA forms [Aubel 2003]; N1,N11-bis-(ethyl)-norspermine (induces mRNA and activity of SSAT protein, translation proceeded by competition of a predicted RNA-binding protein) [Butcher 2007]; kainate-induced seizures increase SSAT activity [Pegg 2008]; N1,N11-diethylnorspermine (polyamine analogue with clinical relevance as an experimental anticancer agent. Treatment of human C-28/I2 chondrocytes rapidly induces spermidine/spermine N1-acetyltransferase and spermine oxidase activities, and down-regulates ornithine decarboxylase. The treatment does not provoke cell death and caspase activation when given alone for 24 h, but causes a caspase-3 and -9 dependent apoptosis in chondrocytes further exposed to cycloheximide. The simultaneous addition of N1,N11-diethylnorspermine and cycloheximide rapidly increases caspase activity in C-28/I2 cells in the absence of spermidine/spermineN1-acetyltransferase and spermine oxidase induction or significant reduction of polyamine levels. Caspase activation induced by N1,N11-diethylnorspermine plus cycloheximide is not prevented by a N1-acetylpolyamine oxidase inhibitor) [Stanic 2009]
Inhibitors (-) in Homo sapiens: 6,6-difluorospermidine (weak inhibition) [Gerner 1993]; doxycycline suppresses SSAT gene expression [Vujcic 2000]; N1,N11-bis-(ethyl)-norspermine [Bewley 2006]; N1-spermine-acetyl-CoA (bisubstrate analogue, bisubstrate inhibition patterns determined, linear, competitive inhibition against sperimidine and acetyl-CoA determined) [Hegde 2007]; folate cycle inhibitors, with quinoxaline moieties 3-methyl-7-trifluoromethyl-2(R)-[3,4,5-trimethoxyanilino]-quinoxaline or 3-piperazinilmethyl-2[4(oxymethyl)-phenoxy]quinoxaline, affect the enzyme, simultaneous drug combination or quinoxaline pre-treatment synergistically increases SSAT expression, depletes polyamines, increases reactive oxygen species production, and produces synergistic tumor cell killing in both cell lines, overview [Marverti 2009]; synthetic peptide IVEMSTSKTGK50HGHAK modeled on the sequence of amino acids surrounding the hypusine residue K50, 50% inhibition of eIF5A acetylation at 0.05 mM [Lee 2011]; spermidine (0.005 mM, strong inhibition of eIF5A acetylation) [Lee 2011]; spermine (0.05 mM, strong inhibition of eIF5A acetylation) [Lee 2011]; diminazene aceturate (inhibitor of SSAT-1, does not induce apoptosis) [Neidhart 2014]; Pentamidine (induces apoptosis) [Neidhart 2014]; conjugates of symmetrical polyamines spermine , 1,12-diamino-4,9-diazadodecane and of nor-spermidine, 1,7-diamino-4-azaheptane, with coenzyme A, mimicking intermediate the coenzyme-substrate complex, are synthesized to inhibit the enzyme, overview [Keinanen 2014]; O-(11-amino-3,8-diaza-1-undecyl)oxime S-(2-oxopropyl)-CoA [Keinanen 2014]; O-(11-amino-3,8-diaza-1-undecyl)oxime S-(2-oxopropyl)-D-pantetheine [Keinanen 2014]; O-(6-amino-3-aza-1-hexyl)oxime S-(2-oxopropyl)-CoA [Keinanen 2014]; O-(6-amino-3-aza-1-hexyl)oxime S-(2-oxopropyl)-D-pantetheine [Keinanen 2014]; O-(7-amino-3-aza-1-heptyl)oxime S-(2-oxopropyl)-CoA [Keinanen 2014]; O-(7-amino-3-aza-1-heptyl)oxime S-(2-oxopropyl)-D-pantetheine [Keinanen 2014]; O-(7-amino-4-aza-1-heptyl)oxime S-(2-oxopropyl)-CoA [Keinanen 2014]; O-(7-amino-4-aza-1-heptyl)oxime S-(2-oxopropyl)-D-pantetheine [Keinanen 2014]; S-(2-oxopropyl)-CoA [Keinanen 2014]; S-(2-oxopropyl)-D-pantetheine [Keinanen 2014]
Ki in Homo sapiens: 0.006 mM for N1-spermine-acetyl-CoA (bisubstrate analogue, linear, competitive inhibition, structure of hSSAT with bound N1-spermine-acetyl-CoA determined) [Hegde 2007]
KM in Homo sapiens: 0.012 mM for 15-deoxyspergualin [Parry 1995]; 0.025 mM for spermine [Parry 1995]; 0.06 mM for spermidine [Parry 1995]; 0.05 mM for spermidine (wild-type enzyme) [Coleman 2001]; 0.39 mM for spermidine (K141R mutant) [Coleman 2001]; no detectable activity for putrescine and cadaverine [Hegde 2007]; 0.0038 mM for acetyl-CoA (measured at fixed saturating concentration of spermidine) [Hegde 2007]; 0.0057 mM for spermine (measured at fixed saturating concentrations of acetyl-CoA) [Hegde 2007]; 0.022 mM for spermidine (measured at fixed saturating concentrations of acetyl-CoA) [Hegde 2007]; 0.107 mM for 1,3-diaminopropane (measured at fixed saturating concentrations of acetyl-CoA) [Hegde 2007]; 0.194 mM for diethylenetriamine (measured at fixed saturating concentrations of acetyl-CoA) [Hegde 2007]; 0.196 mM for ethylenediamine (measured at fixed saturating concentrations of acetyl-CoA) [Hegde 2007]; Km value for spermine is lower than that for N1-acetylspermine [Pegg 2008]; 0.083 mM for triethylenetetramine (pH and temperature not specified in the publication) [Hyvoenen 2013]; 0.106 mM for 1,12-diamino-3,6,9-triazadodecane (pH and temperature not specified in the publication) [Hyvoenen 2013]
Specific activity in Homo sapiens: 45 µmol/min/mg (spermidine) [Parry 1995]; 0.00007 µmol/min/mg (recombinant HEK-293 cells expressing isozyme SSAT-2, substrate putrescine) [Chen 2003]; 0.00008 µmol/min/mg (recombinant HEK-293 cells expressing isozyme SSAT-2, substrate N1-acetylspermine) [Chen 2003]; 0.00009 µmol/min/mg (recombinant HEK-293 cells expressing isozyme SSAT-1, substrate putrescine) [Chen 2003]; 0.0002 µmol/min/mg (recombinant HEK-293 cells expressing isozyme SSAT-1, substrate N1-acetylspermine) [Chen 2003]; 0.00023 µmol/min/mg (recombinant HEK-293 cells expressing isozyme SSAT-2, substrate spermine) [Chen 2003]; 0.00025 µmol/min/mg (recombinant HEK-293 cells expressing isozyme SSAT-2, substrate spermidine) [Chen 2003]; 0.0004 µmol/min/mg (recombinant HEK-293 cells expressing isozyme SSAT-1, substrate spermine) [Chen 2003]; 0.00068 µmol/min/mg (recombinant HEK-293 cells expressing isozyme SSAT-2, substrate norspermidine) [Chen 2003]; 0.001 µmol/min/mg (recombinant HEK-293 cells expressing isozyme SSAT-1, substrate spermidine) [Chen 2003]; 0.0011 µmol/min/mg (recombinant HEK-293 cells expressing isozyme SSAT-1, substrate norspermidine) [Chen 2003]; kinetic and mechanistic characterization, determination of bisubstrate inhibition patterns, three-dimensional structure of the recombinant human SSAT protein with bound bisubstrate inhibitor, acid/base assisted reaction catalyzed by SSAT involves a ternary complex, proposed on the base of kinetic properties, pH dependence and structure analysis [Hegde 2007]; regulation of SSAT expression, de novo RNA and protein synthesis analyzed, two regions of the SSAT protein coding sequence involved in translational repression of SSAT in the absence of elevated polyamine levels, RNA-binding protein possibly interacting with stem-loop structures to block translation can be displaced by the polyamine analogue N1,N11-bis-(ethyl)-norspermine (DENSPM), allowing translation to proceed, 5' and 3' polyamine-responsive regions interact with each other in vivo, changes in either region result in translation in the absence of the polyamine analogue N1,N11-bis-(ethyl)-norspermine [Butcher 2007]; SSAT1 inhibits hypoxia-inducible factor-1 (HIF-1alpha) through protein/protein interaction, effect of SSAT1 loss of function on HIF-1alpha protein levels and HIF-1 transcriptional activity, mutation of Arg101 impairs SSAT1-mediated HIF-1alpha degradation, SSAT1 promotes the ubiquitination of HIF-1alpha, involvement of SSAT1 and SSAT2 in alternative pathways for ubiquitination and degradation of HIF-1alpha, complementary roles in promoting O2-independent and O2-dependent degradation of HIF-1alpha [Baek 2007]
Specific activity in Homo sapiens: structure of polyamine fragment of the conjugate important for enzyme activity, existence of adenosine groups crucial for effective inhibition, since conjugates of D-N-pantothenylamidoethyl mercaptane family reveals low inhibitory activities, most exact mimic of the intermediate of N1-acetyltransferase reaction less active than analogue of the intermediate of N8-acetyltransferase reaction, significant contribution of the polyamine fragment into inhibition proven by lower activity [Simonian 2007]
Function in Homo sapiens: malfunction (altered expression of SAT1 in the polyamine stress response, across multiple brain regions between control individuals and depressed individuals who have died by suicide, overview) [Klempan 2009]; physiological function (SAT1 is the rate-limiting enzyme involved in catabolism of the polyamines spermidine and spermine) [Klempan 2009]; malfunction (SSAT overexpression may be linked to the rare X-linked disease keratosis follicularis spinulosa decalvans) [Pegg 2008]; metabolism (role of SSAT in polyamine metabolism, overview) [Pegg 2008]; physiological function (SSAT regulates cellular polyamine content and links polyamine metabolism to lipid and carbohydrate metabolism by means of alterations in the content of acetyl-CoA and ATP. Since polyamines play critical roles in normal and neoplastic growth and in ion channel regulation, SSAT is a key enzyme in these processes. A high level of SSAT stimulates flux through the polyamine biosynthetic pathway) [Pegg 2008]; metabolism (SSAT is the rate-limiting enzyme of polyamine catabolism) [Liu 2009]; metabolism (SSAT is a key enzyme of polyamine catabolism) [Sun 2008]; malfunction (enzyme inhibition also inhibits ongoing joint destruction. Enzyme inhibition or gene silencing by transfection of siRNA targeting SSAT-1 increases 5-methylcytosine levels/PMF-1 promoter methylation within 21 days) [Neidhart 2014]; malfunction (key polyamine catabolic enzyme spermidine/spermine N1-acetyltransferase1 overexpression in HEK293T cells via adenoviral vector leads to a rapid depletion of spermidine and spermine, arrest in cell growth and a decline in cell viability. AdSAT1-transduced cells reveal morphological changes commonly associated with apoptosis, including cell shrinkage, nuclear fragmentation, mitochondrial alteration, vacuolization and membrane blebbing. As polyamine analogues, alpha-methylspermidine and N1,N12-dimethylspermine that are not substrates for SAT1 partially restore growth and prevent apoptosis of AdSAT1-transduced cells. Inhibition of polyamine oxidases does not restore the growth of AdSAT1-transduced cells or block apoptosis. AdSAT1-transduction causes apoptosis by an intrinsic mitochondrial pathway, release of cytochrome c from mitochondria to cytoplasm concomitant with a decrease in the mitochondrial fraction in AdSAT1-transduced cells) [Mandal 2015]; malfunction (SSAT1 knockdown leads to a dramatic reduction of N1-acetyylspermidine and N1-acetylspermine pools. Metabolism of 1,12-diamino-3,6,9-triazadodecane to N1-acetyl-1,12-diamino-3,6,9-triazadodecane is reduced with SSAT1 but not with SSAT2 shRNA. No metabolism of 1,12-diamino-3,6,9-triazadodecane detectable in SSAT1-KO cells. In wild-type cells, SSAT2 knockdown does not reduce the metabolism of 1,12-diamino-3,6,9-triazadodecane to N1-AcSpmTrien. In fact it leads to the induction of SSAT1 activity and increased metabolism of 1,12-diamino-3,6,9-triazadodecane to N1-acetyl-1,12-diamino-3,6,9-triazadodecane) [Hyvoenen 2013]
Function in Homo sapiens: malfunction (the enzyme is underexpressed in brains from suicide victims compared to controls) [Squassina 2013]; physiological function (polyamines (agmatine, putrescine, spermine and spermidine) are ubiquitous molecules involved in cell growth and differentiation. They modulate neurotransmission and are responsible for the polyamine mediated stress response, a cascade of molecular events transiently activated by acute stress stimuli. Chronic stress can lead to a hyperactivation of the polyamine system, ultimately leading to cell growth inhibition and cell death. Spermidine/spermine N1-acetyltranserare 1 is the key regulator of cellular polyamine content and is involved in the catabolism of spermidine and spermine, a key step in the maintenance of polyamine homeostasis) [Squassina 2013]; evolution (phylogenetic analysis of ssat-like genes dividing the genes into 3 clusters, comparison of zebrafish and human gene sequences and regulation, overview) [Lien 2013]; metabolism (spermidine/spermine N1-acetyltransferase 1 is a key enzyme in the polyamine interconversion pathway, which maintains polyamine homeostasis) [Lien 2013]; physiological function (the enzyme maintains polyamine homeostasis, mammalian Ssat1 is also involved in many physiological and pathological events such as hypoxia, cell migration, and carcinogenesis) [Lien 2013]; physiological function (the enzyme restricts chikungunya virus and Zika virus replication. The enzyme depletes spermidine and spermine to restrict RNA virus replication) [Mounce 2016]; physiological function (the enzyme plays a critical role in cell growth) [Maksymiuk 2018]; physiological function (the enzyme regulates the genes MELK and EZH2 by direct interaction with chromatin) [Thakur 2019]; physiological function (depletion of polyamines by the enzyme significantly inhibits cell proliferation, migration and invasion through AKT/GSK3beta/beta-catenin signaling pathway in hepatocellular carcinoma and colorectal cancer cells. The enzyme inhibits cell colony formation and proliferation rate in hepatocellular and colorectal carcinoma cells) [Wang 2017]

References:
[Quick 1993] Quick, D.M.; Wallace, H.M. Induction of spermidine/spermine N1-acetyltransferase in human breast carcinoma cells. A possible role for calcium (1993), Biochem. Pharmacol., 46, 969-974.
[Parry 1995] Parry, L.; Lopez-Ballester, J.; Wiest, L.; Pegg, A.E. Effect of expression of human spermidine/spermine N1-acetyltransferase in Escherichia coli (1995), Biochemistry, 34, 2701-2709.
[Ignatenko 1996] Ignatenko, N.A.; Fish, J.L.; Shassetz, L.R.; Woolridge, D.P.; Gerner, E.W. Expression of the human spermidine/spermine N1-acetyltransferase in spermidine acetylation-deficient Escherichia coli (1996), Biochem. J., 319, 435-440.
[Gerner 1993] Gerner, E.W.; Kurtts, T.A.; Fuller, D.J.M.; Casero, R.A., Jr. Stress induction of the spermidine/spermine N1-acetyltransferase by a post-transcriptional mechanism in mammalian cells (1993), Biochem. J., 294, 491-495.
[Vujcic 2000] Vujcic, S.; Halmekyto, M.; Diegelman, P.; Gan, G.; Kramer, D.L.; Janne, J.; Porter, C.W. Effects of conditional overexpression of spermidine/spermine N1-acetyltransferase on polyamine pool dynamics, cell growth, and sensitivity to polyamine analogs (2000), J. Biol. Chem., 275, 38319-38328.
[Coleman 2001] Coleman, C.S.; Pegg, A.E. Polyamine analogues inhibit the ubiquitination of spermidine/spermine N1-acetyltransferase and prevent its targeting to the proteasome for degradation (2001), Biochem. J., 358, 137-145.
[Turchanowa 2001] Turchanowa, L.; Dauletbaev, N.; Milovic, V.; Stein, J. Nonsteroidal anti-inflammatory drugs stimulate spermidine/spermine acetyltransferase and deplete polyamine content in colon cancer cells (2001), Eur. J. Clin. Invest., 31, 887-893.
[Chen 2003] Chen, Y.; Vujcic, S.; Liang, P.; Diegelman, P.; Kramer, D.L.; Porter, C.W. Genomic identification and biochemical characterization of a second spermidine/spermine N1-acetyltransferase (2003), Biochem. J., 373, 661-667.
[Aubel 2003] Aubel, C.; Chabanon, H.; Carraro, V.; Wallace, H.M.; Brachet, P. Expression of spermidine/spermine N1-acetyltransferase in HeLa cells is regulated by amino acid sufficiency (2003), Int. J. Biochem. Cell Biol., 35, 1388-1398.
[Zahedi 2007] Zahedi, K.; Bissler, J.J.; Wang, Z.; Josyula, A.; Lu, L.; Diegelman, P.; Kisiel, N.; Porter, C.W.; Soleimani, M. Spermidine/spermine N1-acetyltransferase overexpression in kidney epithelial cells disrupts polyamine homeostasis, leads to DNA damage, and causes G2 arrest (2007), Am. J. Physiol. Cell Physiol., 292, C1204-C1215.
[Babbar 2006a] Babbar, N.; Gerner, E.W.; Casero, R.A. Induction of spermidine/spermine N1-acetyltransferase (SSAT) by aspirin in Caco-2 colon cancer cells (2006), Biochem. J., 394, 317-324.
[Vogel 2006] Vogel, N.L.; Boeke, M.; Ashburner, B.P. Spermidine/spermine N1-acetyltransferase 2 (SSAT2) functions as a coactivator for NF-kappaB and cooperates with CBP and P/CAF to enhance NF-kappaB-dependent transcription (2006), Biochim. Biophys. Acta, 1759, 470-477.
[Marverti 2005] Marverti, G.; Giuseppina Monti, M.; Pegg, A.E.; McCloskey, D.E.; Bettuzzi, S.; Ligabue, A.; Caporali, A.; DArca, D.; Moruzzi, M.S. Spermidine/spermine N1-acetyltransferase transient overexpression restores sensitivity of resistant human ovarian cancer cells to N1,N12-bis(ethyl)spermine and to cisplatin (2005), Carcinogenesis, 26, 1677-1686.
[Babbar 2006b] Babbar, N.; Hacker, A.; Huang, Y.; Casero, R.A. Tumor necrosis factor alpha induces spermidine/spermine N1-acetyltransferase through nuclear factor kappaB in non-small cell lung cancer cells (2006), J. Biol. Chem., 281, 24182-24192.
[Allen 2007] Allen, W.L.; McLean, E.G.; Boyer, J.; McCulla, A.; Wilson, P.M.; Coyle, V.; Longley, D.B.; Casero, R.A.; Johnston, P.G. The role of spermidine/spermine N1-acetyltransferase in determining response to chemotherapeutic agents in colorectal cancer cells (2007), Mol. Cancer Ther., 6, 128-137.
[Bewley 2006] Bewley, M.C.; Graziano, V.; Jiang, J.; Matz, E.; Studier, F.W.; Pegg, A.E.; Coleman, C.S.; Flanagan, J.M. Structures of wild-type and mutant human spermidine/spermine N1-acetyltransferase, a potential therapeutic drug target (2006), Proc. Natl. Acad. Sci. USA, 103, 2063-2068.
[Hegde 2007] Hegde, S.S.; Chandler, J.; Vetting, M.W.; Yu, M.; Blanchard, J.S. Mechanistic and structural analysis of human spermidine/spermine N1-acetyltransferase (2007), Biochemistry, 46, 7187-7195.
[Butcher 2007] Butcher, N.J.; Broadhurst, G.M.; Minchin, R.F. Polyamine-dependent regulation of spermidine-spermine N1-acetyltransferase mRNA translation (2007), J. Biol. Chem., 282, 28530-28539.
[Baek 2007] Baek, J.H.; Liu, Y.V.; McDonald, K.R.; Wesley, J.B.; Zhang, H.; Semenza, G.L. Spermidine/spermine N(1)-acetyltransferase-1 binds to hypoxia-inducible factor-1alpha (HIF-1alpha) and RACK1 and promotes ubiquitination and degradation of HIF-1alpha (2007), J. Biol. Chem., 282, 33358-33366.
[Simonian 2007] Simonian, A.; Khomutov, A.; Hyvonen, T.; Grigorenko, N.; Keinanen, T.; Vepsalainen, J.; Alhonen, L.; Janne, J. Novel CoA-polyamine conjugates for effective inhibition of spermine/spermidine-N1-acetyltransferase (2007), Nucleosides Nucleotides Nucleic Acids, 26, 1245-1248.
[Klempan 2009] Klempan, T.; Rujescu, D.; Mérette, C.; Himmelman, C.; Sequeira, A.; Canetti, L.; Fiori, L.; Schneider, B.; Bureau, A.; Turecki, G. Profiling brain expression of the spermidine/spermine N1-acetyltransferase 1 (SAT1) gene in suicide (2009), Am. J. Med. Genet. B Neuropsychiatr. Genet., 150, 934-943.
[Pegg 2008] Pegg, A. Spermidine/spermine-N1-acetyltransferase: A key metabolic regulator (2008), Am. J. Physiol. Endocrinol. Metab., 294, 995-1010.
[Fiori 2009] Fiori, L.M.; Mechawar, N.; Turecki, G. Identification and characterization of spermidine/spermine N1-acetyltransferase promoter variants in suicide completers (2009), Biol. Psychiatry, 66, 460-467.
[Liu 2009] Liu, B.; Sun, H.; Wang, W.; Li, W.; Yan, Y.F.; Chen, S.M.; Yang, Y.P.; Xu, C.X.; Xin, J.X.; Liu, X.X. Adenovirus vector-mediated upregulation of spermidine /spermine N1-acetyltransferase impairs human gastric cancer growth in vitro and in vivo (2009), Cancer Sci., 100, 2126-2132.
[Holst 2008] Holst, C.; Nevsten, P.; Johansson, F.; Carlemalm, E.; Oredsson, S. Subcellular distribution of spermidine/spermine N1-acetyltransferase (2008), Cell Biol. Int., 32, 39-47.
[Marverti 2009] Marverti, G.; Ligabue, A.; Guerrieri, D.; Paglietti, G.; Piras, S.; Costi, M.P.; Farina, D.; Frassineti, C.; Monti, M.G.; Moruzzi, M.S. Spermidine/spermine N1-acetyltranferase modulation by novel folate cycle inhibitors in cisplatin-sensitive and -resistant human ovarian cancer cell lines (2009), Gynecol. Oncol., 117, 202-210.
[Kramer 2008] Kramer, D.; Diegelman, P.; Jell, J.; Vujcic, S.; Merali, S.; Porter, C. Polyamine acetylation modulates polyamine metabolic flux, a prelude to broader metabolic consequences (2008), J. Biol. Chem., 283, 4241-4251.
[Sun 2008] Sun, H.; Liu, B.; Wang, W.; Jiang, G.S.; Li, W.; Yang, Y.P.; Xu, C.X.; Yan, Y.F.; Liu, X.X. Adenovirus-mediated expression of spermidine/spermine N1-acetyltransferase gene induces S-phase arrest in human colorectal cancer cells (2008), Oncol. Rep., 20, 1229-1235.
[Stanic 2009] Stanic, I.; Facchini, A.; Borzi, R.; Stefanelli, C.; Flamigni, F. The polyamine analogue N1,N11-diethylnorspermine can induce chondrocyte apoptosis independently of its ability to alter metabolism and levels of natural polyamines (2009), J. Cell. Physiol., 219, 109-116.
[Lee 2011] Lee, S.B.; Park, J.H.; Folk, J.E.; Deck, J.A.; Pegg, A.E.; Sokabe, M.; Fraser, C.S.; Park, M.H. Inactivation of eukaryotic initiation factor 5A (eIF5A) by specific acetylation of its hypusine residue by spermidine/spermine acetyltransferase 1 (SSAT1) (2011), Biochem. J., 433, 205-213.
[Neidhart 2014] Neidhart, M.; Karouzakis, E.; Juengel, A.; Gay, R.E.; Gay, S. Inhibition of spermidine/spermine N1-acetyltransferase activity: a new therapeutic concept in rheumatoid arthritis (2014), Arthritis Rheumatol., 66, 1723-1733.
[Mandal 2015] Mandal, S.; Mandal, A.; Park, M.H. Depletion of the polyamines spermidine and spermine by overexpression of spermidine/spermine N1-acetyltransferase 1 (SAT1) leads to mitochondria-mediated apoptosis in mammalian cells (2015), Biochem. J., 468, 435-447.
[Hyvoenen 2013] Hyvoenen, M.; Weisell, J.; Khomutov, A.; Alhonen, L.; Vepsaelaeinen, J.; Keinaenen, T. Metabolism of triethylenetetramine and 1,12-diamino-3,6,9-triazadodecane by the spermidine/spermine-N1-acetyltransferase and thialysine acetyltransferase (2013), Drug Metab. Dispos., 41, 30-32.
[Squassina 2013] Squassina, A.; Manchia, M.; Chillotti, C.; Deiana, V.; Congiu, D.; Paribello, F.; Roncada, P.; Soggiu, A.; Piras, C.; Urbani, A.; Robertson, G.S.; Keddy, P.; Turecki, G.; Rouleau, G.A.; Alda, M.; Del Zompo, M. Differential effect of lithium on spermidine/spermine N1-acetyltransferase expression in suicidal behaviour (2013), Int. J. Neuropsychopharmacol., 16, 2209-2218.
[Lien 2013] Lien, Y.C.; Ou, T.Y.; Lin, Y.T.; Kuo, P.C.; Lin, H.J. Duplication and diversification of the spermidine/spermine N1-acetyltransferase 1 genes in zebrafish (2013), PLoS ONE, 8, e54017.
[Keinanen 2014] Keinanen, T.; Hyvonen, T.; Vepsalainen, J.; Alhonen, L.; Khomutov, A.; Janne, J. Stable analogues of coenzyme-substrate complex of spermidine/spermine-N 1-acetyltransferase reaction. Synthesis and interaction with the enzyme (2014), Russ. J. Bioorg. Chem., 40, 155-161.
[Mounce 2016] Mounce, B.C.; Poirier, E.Z.; Passoni, G.; Simon-Loriere, E.; Cesaro, T.; Prot, M.; Stapleford, K.A.; Moratorio, G.; Sakuntabhai, A.; Levraud, J.P.; Vignuzzi, M. Interferon-induced spermidine-spermine acetyltransferase and polyamine depletion restrict Zika and chikungunya viruses (2016), Cell Host Microbe, 20, 167-177 .
[Maksymiuk 2018] Maksymiuk, A.W.; Sitar, D.S.; Ahmed, R.; Cheng, B.; Bach, H.; Bagchi, R.A.; Aroutiounova, N.; Tappia, P.S.; Ramjiawan, B. Spermidine/spermine N1-acetyltransferase-1 as a diagnostic biomarker in human cancer (2018), Future Sci. OA, 4, FSO345 .
[Thakur 2019] Thakur, V.S.; Aguila, B.; Brett-Morris, A.; Creighton, C.J.; Welford, S.M. Spermidine/spermine N1-acetyltransferase 1 is a gene-specific transcriptional regulator that drives brain tumor aggressiveness (2019), Oncogene, 38, 6794-6800 .
[Wang 2017] Wang, C.; Ruan, P.; Zhao, Y.; Li, X.; Wang, J.; Wu, X.; Liu, T.; Wang, S.; Hou, J.; Li, W.; Li, Q.; Li, J.; Dai, F.; Fang, D.; Wang, C.; Xie, S. Spermidine/spermine N1-acetyltransferase regulates cell growth and metastasis via AKT/beta-catenin signaling pathways in hepatocellular and colorectal carcinoma cells (2017), Oncotarget, 8, 1092-1109 .